Pathway: chitin degradation
Organism: Yersinia pestis bv. Antiqua (strain Nepal516)

Class: Glycan degradation

Member: Chitooligosaccharide deacetylase, gene chbG (YPN_1168), UniProt Q1CKI2, EC 3.5.1.105
  N,N'-diacetylchitobiose + H2O = N-acetyl-beta-D-glucosaminyl-(1->4)-D-glucosamine + acetate [RHEA:27469]
  diacetylchitobiose-6'-phosphate + H2O = N'-monoacetylchitobiose-6'-phosphate + acetate [RHEA:35083]
  Cofactors: Mg(2+)
  Location: Cytoplasm
  Function: Involved in the degradation of chitin. ChbG is essential for growth on the acetylated chitooligosaccharides chitobiose and chitotriose but is dispensable for growth on cellobiose and chitosan dimer, the deacetylated form of chitobiose. Deacetylation of chitobiose-6-P and chitotriose-6-P is necessary for both the activation of the chb promoter by the regulatory protein ChbR and the hydrolysis of phosphorylated beta-glucosides by the phospho-beta-glucosidase ChbF. Catalyzes the removal of only one acetyl group from chitobiose-6-P to yield monoacetylchitobiose-6-P, the inducer of ChbR and the substrate of ChbF.
  Evidence for the pathway: by sequence model
